A biochemical reaction

[Equation]
Stearoyl-CoA + 2 Ferrocytochrome b5 + Oxygen + 2 H+ <=> Oleoyl-CoA + 2 Ferricytochrome b5 + 2 H2O

[Compounds]
- H2O (C00001, H2O)
- Oxygen (C00007, O2)
- H+ (C00080, H)
- Stearoyl-CoA (C00412, C39H70N7O17P3S)
- Oleoyl-CoA (C00510, C39H68N7O17P3S)
- Ferricytochrome b5 (C00996)
- Ferrocytochrome b5 (C00999)

[Substrate-product pairs]
- Stearoyl-CoA / Oleoyl-CoA (RC00917)

[Pathways]
- Biosynthesis of unsaturated fatty acids (map01040)
- Fatty acid metabolism (map01212)

This reaction is steroyl-CoA,hydrogen-donor:oxygen oxidoreductase.
KEGG reaction R02222

[Enzymes]
- 1.14.99.6 Transferred to (EC 1.14.19.1)

[Orthologs]
- stearoyl-CoA desaturase (Delta-9 desaturase) (SCD, desC, K00507): human SCD, SCD5; budding yeast OLE1

[Cross-references]
- RHEA: 19724
